# High-throughput cluster 58
Organism: Saccharomyces cerevisiae S288C
Source: YHTP2008, clusters from affinity purification and mass spectrometry

Subunits:
- ATS1
- DPH1
- DPH2
- EFT1
- EFT2
- HGH1
- KTI11

Related known complex: eEF2